Prdx4 (MGI:MGI:1859815)
GO-CAM causal activity model. Organism: Mus musculus.

Annotated activities:
- Prdx4 has identical protein binding; input Prdx4 [physical interaction: PMID 21835919]
- Prdx4 acts causally upstream of or within cell redox homeostasis [genetic interaction: PMID 23589496]
- Prdx4 acts causally upstream of or within spermatogenesis [mutant phenotype: PMID 19105792]
- Prdx4 acts causally upstream of or within protein maturation [genetic interaction: PMID 22981861]
- Prdx4 acts causally upstream of or within extracellular matrix organization [genetic interaction: PMID 22981861]
- Prdx4 acts causally upstream of or within response to oxidative stress [mutant phenotype: PMID 19105792]
- Prdx4 acts causally upstream of or within male gonad development [mutant phenotype: PMID 19105792]
- Prdx4 acts causally upstream of or within negative regulation of male germ cell proliferation [mutant phenotype: PMID 19105792]
- Prdx4 acts causally upstream of or within peptidyl-proline hydroxylation to 4-hydroxy-L-proline [genetic interaction: PMID 22981861]
- Prdx4 acts causally upstream of or within reactive oxygen species metabolic process [direct assay: PMID 11229364]
Other statements:
- Prdx4 (located in cytoplasm) [direct assay: PMID 11229364]
- Prdx4 (located in cytosol) [direct assay: PMID 21835919]
- Prdx4 (located in endoplasmic reticulum) [direct assay: PMID 21835919]
- Prdx4 (located in mitochondrion (part of brain)) [high throughput direct assay: PMID 14651853]
- Prdx4 (located in mitochondrion (part of heart)) [high throughput direct assay: PMID 14651853]
- Prdx4 (located in mitochondrion (part of liver)) [high throughput direct assay: PMID 14651853]
- Prdx4 (located in mitochondrion (part of metanephros)) [high throughput direct assay: PMID 14651853]